Possible Homo sapiens genes, matched automatically to the figure's text: PIK3R5, PIK3R3, AKT2, PIK3R6, PIK3CB, PIK3R4, PIK3CG, AKT1, PIK3CD, PIK3CA, AKT3

Caption: Overview of viruses utilizing the PI3K/Akt signaling pathway during host cell entry. (a) Viruses using the pH-dependent route to enter the host cell are engulfed in endosomes and released inside the cell. Attachment of influenza A or vaccinia virus (VACV) results in a clustering of lipid rafts at the cell surface (here: accentuated part of the membrane), which is followed by PI3K/Akt-supported endocytosis. Inhibition of PI3K (LY294002 or Wortmannin) reduces the infection by both viruses. The endosomal entry of Hepatitis C virus (HCV), Avian leucosis virus (ALV), and African swine fever virus (ASFV) is also diminished after inhibition of this signaling pathway. In the case of Zaire Ebola virus (ZEBOV) the signaling pathway is important for further trafficking into the cell as inhibition traps virus particles in vesicular compartments; (b) Likewise, the pH-independent entry of herpes simplex virus 1 (HSV-1)—carried out through fusion of the viral envelope with the plasma membrane—relies on PI3K activity. The receptor binding of human immunodeficiency virus (HIV-1) already affects several hundred intracellular phosphorylation events, which potentially support the viral life cycle. The respective viral receptors are shown in green.
Paper: Make Yourself at Home: Viral Hijacking of the PI3K/Akt Signaling Pathway. Nora Diehl, et al. Viruses. 2013 Dec;5(12):3192-3212. PMC3967167, Figure 2
Pathway figure: Viruses utilizing the PI3K/Akt signaling pathway during host cell entry
